C4a-C7a:*-O7a:C1b+O4a-C1b+O6a
KEGG reaction class RC00684 (atom-type changes at the reaction centre, the different atoms and the matched atoms)

[Substrate-product pairs]
LysW-gamma-L-alpha-aminoadipyl 6-phosphate / LysW-gamma-L-alpha-aminoadipate 6-semialdehyde
N-Acetyl-L-glutamate 5-semialdehyde / N-Acetyl-L-glutamate 5-phosphate
L-Aspartate 4-semialdehyde / 4-Phospho-L-aspartate
LysW-L-glutamyl 5-phosphate / LysW-L-glutamate 5-semialdehyde
L-Glutamate 5-semialdehyde / L-Glutamyl 5-phosphate

[Reactions]
LysW-gamma-L-alpha-aminoadipyl 6-phosphate + NADPH + H+ <=> LysW-gamma-L-alpha-aminoadipate 6-semialdehyde + NADP+ + Orthophosphate (R09777)
N-Acetyl-L-glutamate 5-semialdehyde + Orthophosphate + NADP+ <=> N-Acetyl-L-glutamate 5-phosphate + NADPH + H+ (R03443)
L-Aspartate 4-semialdehyde + Orthophosphate + NADP+ <=> 4-Phospho-L-aspartate + NADPH + H+ (R02291)
LysW-L-glutamyl 5-phosphate + NADPH + H+ <=> LysW-L-glutamate 5-semialdehyde + NADP+ + Orthophosphate (R10931)
L-Glutamate 5-semialdehyde + Orthophosphate + NADP+ <=> L-Glutamyl 5-phosphate + NADPH + H+ (R03313)

[Pathways]
Arginine biosynthesis (rn00220)
Glycine, serine and threonine metabolism (rn00260)
Cysteine and methionine metabolism (rn00270)
Lysine biosynthesis (rn00300)
Arginine and proline metabolism (rn00330)
Carbapenem biosynthesis (rn00332)
Metabolic pathways (rn01100)
Biosynthesis of secondary metabolites (rn01110)
Microbial metabolism in diverse environments (rn01120)
2-Oxocarboxylic acid metabolism (rn01210)
Biosynthesis of amino acids (rn01230)

[Orthologs]
aspartate-semialdehyde dehydrogenase [EC:1.2.1.11] (K00133)
N-acetyl-gamma-glutamyl-phosphate reductase [EC:1.2.1.38] (K00145)
glutamate-5-semialdehyde dehydrogenase [EC:1.2.1.41] (K00147)
[amino group carrier protein]-6-phospho-L-2-aminoadipate/5-phospho-L-glutamate reductase [EC:1.2.1.103 1.2.1.106] (K05829)
delta-1-pyrroline-5-carboxylate synthetase [EC:2.7.2.11 1.2.1.41] (K12657)
N-acetyl-gamma-glutamyl-phosphate reductase / acetylglutamate kinase [EC:1.2.1.38 2.7.2.8] (K12659)
